MNXR147669: D-ornithine:2-oxoglutarate aminotransferase

Reaction: D-ornithine + a 2-oxo acid = 5-amino-2-oxopentanoate + a D-alpha-amino acid
Not balanced or not checked.
Compounds:
- D-ornithine (MNXM1148; chebi:57668), C5H13N2O2, charge 1, SMILES [NH3+]CCC[C@@H]([NH3+])C(=O)[O-]
- a 2-oxo acid (named as in the source reaction)
- 5-amino-2-oxopentanoate (MNXM1714; chebi:58802), C5H9NO3, charge 0, SMILES [NH3+]CCCC(=O)C(=O)[O-]
- a D-alpha-amino acid (MNXM774; chebi:59871), C2H4NO2*, charge 0, SMILES [*][C@@H]([NH3+])C(=O)[O-]
EC numbers: 2.6.1.21 (D-amino-acid transaminase)

The same reaction in each source database:
- KEGG R02459 (D-ornithine:2-oxoglutarate aminotransferase): D-Ornithine + 2-Oxo acid <=> 5-Amino-2-oxopentanoic acid + D-Amino acid
